Acrolein (part 29 of 29)
Homo sapiens, Comparative Toxicogenomics Database, MeSH D000171

- [Air Pollutants results in increased abundance of [Acrolein co-treated with methacrylaldehyde co-treated with alpha-pinene co-treated with Ozone]] which results in increased expression of ZNF83 mRNA (PMID 32699268)
- [Acrolein co-treated with methacrylaldehyde co-treated with alpha-pinene co-treated with Ozone] results in increased expression of ZNG1C mRNA (PMID 32699268)
- [Air Pollutants results in increased abundance of [Acrolein co-treated with methacrylaldehyde co-treated with alpha-pinene co-treated with Ozone]] which results in increased expression of ZNG1C mRNA (PMID 32699268)
- [Acrolein co-treated with methacrylaldehyde co-treated with alpha-pinene co-treated with Ozone] results in increased oxidation of ZNG1E mRNA (PMID 32699268)
- [Air Pollutants results in increased abundance of [Acrolein co-treated with methacrylaldehyde co-treated with alpha-pinene co-treated with Ozone]] which results in increased oxidation of ZNG1E mRNA (PMID 32699268)
- [Acrolein co-treated with methacrylaldehyde co-treated with alpha-pinene co-treated with Ozone] results in increased oxidation of ZSCAN18 mRNA (PMID 32699268)
- [Air Pollutants results in increased abundance of [Acrolein co-treated with methacrylaldehyde co-treated with alpha-pinene co-treated with Ozone]] which results in increased oxidation of ZSCAN18 mRNA (PMID 32699268)
- [Acrolein co-treated with methacrylaldehyde co-treated with alpha-pinene co-treated with Ozone] results in increased expression of and results in increased oxidation of ZSCAN29 mRNA (PMID 32699268)
- [Air Pollutants results in increased abundance of [Acrolein co-treated with methacrylaldehyde co-treated with alpha-pinene co-treated with Ozone]] which results in increased expression of and results in increased oxidation of ZSCAN29 mRNA (PMID 32699268)
- [Acrolein co-treated with methacrylaldehyde co-treated with alpha-pinene co-treated with Ozone] results in decreased expression of ZXDC mRNA (PMID 32699268)
- [Air Pollutants results in increased abundance of [Acrolein co-treated with methacrylaldehyde co-treated with alpha-pinene co-treated with Ozone]] which results in decreased expression of ZXDC mRNA (PMID 32699268)

Effects on cell and tissue processes:
- Acrolein results in increased apoptotic process, in Kidney Tubules, Proximal, Cell Line (PMID 16267686)
- Acrolein results in increased apoptotic process, in HCT116 Cells (PMID 29964147)
- Acrolein results in increased apoptotic process, in Cornea, Stromal Cells, Fibroblasts, Cells, Cultured (PMID 33421550)
- Acrolein results in increased apoptotic process, in Bronchi, Epithelial Cells, Cell Line (PMID 34958888)
- Acrolein affects ATP metabolic process, in Bronchi, Epithelial Cells, Cell Line (PMID 34958888)
- [Acrolein affects ATP metabolic process] which results in decreased abundance of Adenosine Triphosphate, in Bronchi, Epithelial Cells, Cell Line (PMID 34958888)
- Acetylcysteine inhibits the reaction [Acrolein results in increased autophagosome assembly], in Human Umbilical Vein Endothelial Cells, Cytoplasm (PMID 30205151)
- Acrolein results in increased autophagosome assembly, in Human Umbilical Vein Endothelial Cells, Cytoplasm (PMID 30205151)
- Acetylcysteine inhibits the reaction [Acrolein results in increased autophagy], in Human Umbilical Vein Endothelial Cells (PMID 30205151)
- Acrolein results in increased autophagy, in Human Umbilical Vein Endothelial Cells (PMID 30205151)
- [Acrolein results in increased abundance of S-(3-hydroxypropyl)cysteine N-acetate] which results in decreased blood vessel endothelial cell migration, in Blood Cells (PMID 25099132)
- Acrolein results in decreased cell-abiotic substrate adhesion, in Human Umbilical Vein Endothelial Cells (PMID 31634544)
- Acrolein results in increased cell death, in Retinal Pigment Epithelium, Cell Line (PMID 24008411)
- Acrolein results in increased cell death, in Hep G2 Cells (PMID 27238871)
- Acrolein results in increased cell death, in Urothelium (PMID 28744217)
- Acrolein results in increased cell death, in HCT116 Cells (PMID 29964147)
- Resveratrol inhibits the reaction [Acrolein results in increased cell death], in Retinal Pigment Epithelium, Cell Line (PMID 24008411)
- TP53 protein affects the reaction [Acrolein results in increased cell death], in HCT116 Cells (PMID 29964147)
- Zidovudine promotes the reaction [Acrolein results in increased cell death], in Hep G2 Cells (PMID 27238871)
- Acetylcysteine inhibits the reaction [Acrolein results in decreased cell growth], in Human Umbilical Vein Endothelial Cells (PMID 30205151)
- Acrolein results in decreased cell growth, in Human Umbilical Vein Endothelial Cells (PMID 30205151)
- Acrolein results in decreased cell growth, in HCT116 Cells (PMID 29964147)
- Acrolein results in decreased cell growth, in Human Umbilical Vein Endothelial Cells, Hybrid Cells, Cell Line (PMID 29902662)
- Glycine inhibits the reaction [Acrolein results in decreased cell growth], in Human Umbilical Vein Endothelial Cells (PMID 30205151)
- TP53 protein affects the reaction [Acrolein results in decreased cell growth], in HCT116 Cells (PMID 29964147)
- 3-methyladenine promotes the reaction [Acrolein results in decreased cell migration], in Human Umbilical Vein Endothelial Cells (PMID 30205151)
- Acetylcysteine inhibits the reaction [Acrolein results in decreased cell migration], in Human Umbilical Vein Endothelial Cells (PMID 30205151)
- Acrolein results in decreased cell migration, in Human Umbilical Vein Endothelial Cells (PMID 30205151)
- Glycine inhibits the reaction [Acrolein results in decreased cell migration], in Human Umbilical Vein Endothelial Cells (PMID 30205151)
- Sirolimus inhibits the reaction [Acrolein results in decreased cell migration], in Human Umbilical Vein Endothelial Cells (PMID 30205151)
- Acrolein results in decreased cell population proliferation, in Retinal Pigment Epithelium, Cell Line (PMID 24008411)
- Resveratrol inhibits the reaction [Acrolein results in decreased cell population proliferation], in Retinal Pigment Epithelium, Cell Line (PMID 24008411)
- Acetylcysteine inhibits the reaction [Acrolein results in decreased cellular metabolic process], in Cornea, Stromal Cells, Fibroblasts, Cells, Cultured (PMID 33421550)
- Acetylcysteine inhibits the reaction [Acrolein results in decreased cellular metabolic process], in Human Umbilical Vein Endothelial Cells, Cell Line, Transformed (PMID 34238121)
- Acrolein results in decreased cellular metabolic process, in Human Umbilical Vein Endothelial Cells (PMID 31634544, 36055550)
- Acrolein results in decreased cellular metabolic process, in Cornea, Stromal Cells, Fibroblasts, Cells, Cultured (PMID 33421550)
- Acrolein results in decreased cellular metabolic process, in Bronchi, Epithelial Cells, Cell Line (PMID 34958888)
- Acrolein results in decreased cellular metabolic process, in Human Umbilical Vein Endothelial Cells, Cell Line, Transformed (PMID 34238121)
- Apigenin analog inhibits the reaction [Acrolein results in decreased cellular metabolic process], in Human Umbilical Vein Endothelial Cells (PMID 36055550)
- Apigenin inhibits the reaction [Acrolein results in decreased cellular metabolic process], in Human Umbilical Vein Endothelial Cells (PMID 36055550)
- Acrolein promotes the reaction [Zidovudine results in increased cellular response to DNA damage stimulus], in Hep G2 Cells (PMID 27238871)
- Acrolein results in increased cellular response to DNA damage stimulus, in Bronchi, Epithelial Cells, Cell Line (PMID 34958888)
- [Acrolein results in increased cellular response to DNA damage stimulus] which results in increased abundance of 8-Hydroxy-2'-Deoxyguanosine, in Bronchi, Epithelial Cells, Cell Line (PMID 34958888)
- benzyloxycarbonyl-isoleucyl-glutamyl-threonyl-aspartic acid fluoromethyl ketone inhibits the reaction [Acrolein promotes the reaction [Zidovudine results in increased cellular response to DNA damage stimulus]], in Hep G2 Cells (PMID 27238871)
- Hydralazine inhibits the reaction [Acrolein promotes the reaction [Zidovudine results in increased cellular response to DNA damage stimulus]], in Hep G2 Cells (PMID 27238871)
- [[Acrolein co-treated with methacrylaldehyde co-treated with Ozone] affects cholesterol homeostasis] which results in decreased abundance of Cholesterol, in Lung, Epithelial Cells, Cells, Cultured (PMID 32845096)
- [Acrolein co-treated with methacrylaldehyde co-treated with alpha-pinene co-treated with Ozone] affects cholesterol metabolic process, in Lung, Cell Line (PMID 32699268)
- [[Acrolein co-treated with methacrylaldehyde co-treated with alpha-pinene co-treated with Ozone] affects cholesterol metabolic process] which results in decreased abundance of Cholesterol, in Lung, Cell Line (PMID 32699268)
- [Air Pollutants results in increased abundance of [Acrolein co-treated with methacrylaldehyde co-treated with alpha-pinene co-treated with Ozone]] which affects cholesterol metabolic process, in Lung, Cell Line (PMID 32699268)
- [[Air Pollutants results in increased abundance of [Acrolein co-treated with methacrylaldehyde co-treated with alpha-pinene co-treated with Ozone]] which affects cholesterol metabolic process] which results in decreased abundance of Cholesterol, in Lung, Cell Line (PMID 32699268)
- Acetylcysteine inhibits the reaction [Acrolein results in increased cysteine-type endopeptidase activity], in Cornea, Stromal Cells, Fibroblasts, Cells, Cultured (PMID 33421550)
- Acrolein results in increased cysteine-type endopeptidase activity, in Cornea, Stromal Cells, Fibroblasts, Cells, Cultured (PMID 33421550)
- Acrolein results in increased detection of oxidative stress, in Lung, Epithelial Cells, Cell Line, Tumor, Spheroids, Cellular (PMID 38142011)
- CLDN1 protein promotes the reaction [Acrolein results in increased detection of oxidative stress], in Lung, Epithelial Cells, Cell Line, Tumor, Spheroids, Cellular (PMID 38142011)
- Acrolein inhibits the reaction [ITGB3 protein results in increased endothelial cell migration], in Human Umbilical Vein Endothelial Cells (PMID 24812010)
- [Acrolein co-treated with methacrylaldehyde co-treated with alpha-pinene co-treated with Ozone] affects filamentous actin, in Lung, Cell Line (PMID 32699268)
- [Air Pollutants results in increased abundance of [Acrolein co-treated with methacrylaldehyde co-treated with alpha-pinene co-treated with Ozone]] which affects filamentous actin, in Lung, Cell Line (PMID 32699268)
- [Acrolein affects mitotic cell cycle process] which results in increased G2/M transition of mitotic cell cycle, in Bronchi, Epithelial Cells, Cell Line (PMID 34958888)
- Acrolein results in decreased glutathione biosynthetic process, in U937 Cells (PMID 26481333)
- Acetylcysteine inhibits the reaction [[Acrolein affects glutathione metabolic process] which results in decreased abundance of Glutathione], in Cornea, Stromal Cells, Fibroblasts, Cells, Cultured (PMID 33421550)
- Acrolein affects glutathione metabolic process, in Lung, Cell Line, Tumor (PMID 28109747)
- Acrolein affects glutathione metabolic process, in Cornea, Stromal Cells, Fibroblasts, Cells, Cultured (PMID 33421550)
- Acrolein affects glutathione metabolic process, in Bronchi, Epithelial Cells, Cell Line (PMID 34958888)
- [Acrolein affects glutathione metabolic process] which results in decreased abundance of Glutathione, in Lung, Cell Line, Tumor (PMID 28109747)
- [Acrolein affects glutathione metabolic process] which results in decreased abundance of Glutathione, in Cornea, Stromal Cells, Fibroblasts, Cells, Cultured (PMID 33421550)
- [Acrolein affects glutathione metabolic process] which results in decreased abundance of Glutathione, in Bronchi, Epithelial Cells, Cell Line (PMID 34958888)
- Acrolein inhibits the reaction [Acrolein affects glutathione metabolic process], in Lung, Cell Line, Tumor (PMID 28109747)
- Acrolein inhibits the reaction [[Acrolein affects glutathione metabolic process] which results in decreased abundance of Glutathione], in Lung, Cell Line, Tumor (PMID 28109747)
- Buthionine Sulfoximine promotes the reaction [[Acrolein affects glutathione metabolic process] which results in decreased abundance of Glutathione], in Cornea, Stromal Cells, Fibroblasts, Cells, Cultured (PMID 33421550)
- Acetylcysteine inhibits the reaction [Acrolein promotes the reaction [Lipopolysaccharides results in decreased glutathione peroxidase activity]], in Human Umbilical Vein Endothelial Cells (PMID 36055550)
- Acetylcysteine inhibits the reaction [Acrolein results in decreased glutathione peroxidase activity], in Human Umbilical Vein Endothelial Cells (PMID 36055550)
- Acetylcysteine inhibits the reaction [Lipopolysaccharides promotes the reaction [Acrolein results in decreased glutathione peroxidase activity]], in Human Umbilical Vein Endothelial Cells (PMID 36055550)
- Acrolein promotes the reaction [Lipopolysaccharides results in decreased glutathione peroxidase activity], in Human Umbilical Vein Endothelial Cells (PMID 36055550)
- Acrolein results in decreased glutathione peroxidase activity, in Human Umbilical Vein Endothelial Cells (PMID 36055550)
- Lipopolysaccharides promotes the reaction [Acrolein results in decreased glutathione peroxidase activity], in Human Umbilical Vein Endothelial Cells (PMID 36055550)
- Acrolein promotes the reaction [Zidovudine results in increased histone H3-K4 trimethylation], in Hep G2 Cells (PMID 27238871)
- Acrolein promotes the reaction [Zidovudine results in increased histone H3-K9 acetylation], in Hep G2 Cells (PMID 27238871)
- Acrolein results in increased histone H3-K9 acetylation, in Hep G2 Cells (PMID 27238871)
- Hydralazine inhibits the reaction [Acrolein promotes the reaction [Zidovudine results in increased histone H3-K9 acetylation]], in Hep G2 Cells (PMID 27238871)
- Hydralazine inhibits the reaction [Acrolein results in increased histone H3-K9 acetylation], in Hep G2 Cells (PMID 27238871)
- Hydralazine inhibits the reaction [Zidovudine promotes the reaction [Acrolein results in increased histone H3-K9 acetylation]], in Hep G2 Cells (PMID 27238871)
- Zidovudine promotes the reaction [Acrolein results in increased histone H3-K9 acetylation], in Hep G2 Cells (PMID 27238871)
- Acrolein results in decreased homotypic cell-cell adhesion, in Human Umbilical Vein Endothelial Cells (PMID 31634544)
- Acetylcysteine inhibits the reaction [[Acrolein affects lipid catabolic process] which results in increased abundance of Lipid Peroxides], in Cornea, Stromal Cells, Fibroblasts, Cells, Cultured (PMID 33421550)
- Acrolein affects lipid catabolic process, in Cornea, Stromal Cells, Fibroblasts, Cells, Cultured (PMID 33421550)
- [Acrolein affects lipid catabolic process] which results in increased abundance of Lipid Peroxides, in Cornea, Stromal Cells, Fibroblasts, Cells, Cultured (PMID 33421550)
- Acrolein results in decreased lysosome organization, in Human Umbilical Vein Endothelial Cells, Hybrid Cells, Cell Line (PMID 29902662)
- Acetylcysteine inhibits the reaction [Acrolein results in increased mitochondrial depolarization], in Cornea, Stromal Cells, Fibroblasts, Cells, Cultured, Mitochondria (PMID 33421550)
- Acrolein results in increased mitochondrial depolarization, in Cornea, Stromal Cells, Fibroblasts, Cells, Cultured, Mitochondria (PMID 33421550)
- Acrolein affects mitotic cell cycle process, in Bronchi, Epithelial Cells, Cell Line (PMID 34958888)
- [Acrolein affects mitotic cell cycle process] which results in decreased mitotic S phase, in Bronchi, Epithelial Cells, Cell Line (PMID 34958888)
- Acrolein results in increased negative regulation of cell population proliferation, in Lung, Fibroblasts (PMID 26719373)
- Acrolein results in increased negative regulation of mitotic cell cycle, in HCT116 Cells (PMID 29964147)
- pyrazolanthrone affects the reaction [TP53 protein affects the reaction [Acrolein results in increased negative regulation of mitotic cell cycle]], in HCT116 Cells (PMID 29964147)
- TP53 protein affects the reaction [Acrolein results in increased negative regulation of mitotic cell cycle], in HCT116 Cells (PMID 29964147)
- U 0126 affects the reaction [TP53 protein affects the reaction [Acrolein results in increased negative regulation of mitotic cell cycle]], in HCT116 Cells (PMID 29964147)
- Acrolein results in increased nitric oxide biosynthetic process, in Pulmonary Artery, Endothelial Cells, Mitochondria (PMID 22928487)
- cesium chloride inhibits the reaction [Acrolein results in increased nitric oxide biosynthetic process], in Pulmonary Artery, Endothelial Cells, Mitochondria (PMID 22928487)
- Rotenone inhibits the reaction [Acrolein results in increased nitric oxide biosynthetic process], in Pulmonary Artery, Endothelial Cells, Mitochondria (PMID 22928487)
- [Acrolein results in increased abundance of S-(3-hydroxypropyl)cysteine N-acetate] which results in increased platelet activation, in Blood Cells (PMID 25099132)
- Acrolein results in increased positive regulation of apoptotic process, in Bronchi, Epithelial Cells, Cells, Cultured (PMID 30204913)
- Acrolein inhibits the reaction [Acrolein results in increased positive regulation of cell death], in Lung, Cell Line, Tumor (PMID 28109747)
- Acrolein results in increased positive regulation of cell death, in Lung, Cell Line, Tumor (PMID 28109747, 32530271)
- ALB protein inhibits the reaction [Acrolein results in increased positive regulation of cell death], in Lung, Cell Line, Tumor (PMID 32530271)
- Glutathione inhibits the reaction [Acrolein results in increased positive regulation of cell death], in Lung, Cell Line, Tumor (PMID 28109747)
- Silver inhibits the reaction [Acrolein results in increased positive regulation of cell death], in Lung, Cell Line, Tumor (PMID 28109747)
- Acrolein results in increased positive regulation of cytokine production involved in inflammatory response, in Bronchi, Epithelial Cells, Cells, Cultured (PMID 30204913)
- Acrolein results in increased positive regulation of protein oxidation, in Bronchi, Epithelial Cells, Cells, Cultured (PMID 30204913)
- Acrolein affects prostaglandin secretion, in Human Umbilical Vein Endothelial Cells (PMID 31634544)
- [Acrolein affects prostaglandin secretion] which results in increased secretion of Epoprostenol, in Human Umbilical Vein Endothelial Cells (PMID 31634544)
- Acrolein results in increased pyroptosis, in Human Umbilical Vein Endothelial Cells (PMID 30205151)
- NLRP3 protein affects the reaction [Acrolein results in increased pyroptosis], in Human Umbilical Vein Endothelial Cells (PMID 30205151)
- Acetylcysteine inhibits the reaction [Acrolein results in increased reactive oxygen species biosynthetic process], in Human Umbilical Vein Endothelial Cells (PMID 30205151)
- Acrolein results in increased reactive oxygen species biosynthetic process, in Human Umbilical Vein Endothelial Cells (PMID 30205151)
- Acrolein results in increased reactive oxygen species biosynthetic process, in HCT116 Cells (PMID 29964147)
- Acetylcysteine inhibits the reaction [[Acrolein affects reactive oxygen species metabolic process] which results in increased abundance of Reactive Oxygen Species], in Cornea, Stromal Cells, Fibroblasts, Cells, Cultured, Intracellular Space (PMID 33421550)
- Acetylcysteine inhibits the reaction [[Acrolein affects reactive oxygen species metabolic process] which results in increased abundance of Reactive Oxygen Species], in Human Umbilical Vein Endothelial Cells, Intracellular Space (PMID 36055550)
- Acetylcysteine inhibits the reaction [Acrolein promotes the reaction [[Lipopolysaccharides affects reactive oxygen species metabolic process] which results in increased abundance of Reactive Oxygen Species]], in Human Umbilical Vein Endothelial Cells, Intracellular Space (PMID 36055550)
- Acetylcysteine inhibits the reaction [Lipopolysaccharides promotes the reaction [[Acrolein affects reactive oxygen species metabolic process] which results in increased abundance of Reactive Oxygen Species]], in Human Umbilical Vein Endothelial Cells, Intracellular Space (PMID 36055550)
- Acrolein affects reactive oxygen species metabolic process, in Cornea, Stromal Cells, Fibroblasts, Cells, Cultured, Intracellular Space (PMID 33421550)
- Acrolein affects reactive oxygen species metabolic process, in Bronchi, Epithelial Cells, Cell Line (PMID 34958888)
- Acrolein affects reactive oxygen species metabolic process, in Human Umbilical Vein Endothelial Cells, Intracellular Space (PMID 36055550)
- Acrolein affects reactive oxygen species metabolic process, in Human Umbilical Vein Endothelial Cells, Cell Line, Transformed (PMID 34238121)
- [Acrolein affects reactive oxygen species metabolic process] which results in increased abundance of Reactive Oxygen Species, in Cornea, Stromal Cells, Fibroblasts, Cells, Cultured, Intracellular Space (PMID 33421550)
- [Acrolein affects reactive oxygen species metabolic process] which results in increased abundance of Reactive Oxygen Species, in Bronchi, Epithelial Cells, Cell Line (PMID 34958888)
- [Acrolein affects reactive oxygen species metabolic process] which results in increased abundance of Reactive Oxygen Species, in Human Umbilical Vein Endothelial Cells, Intracellular Space (PMID 36055550)
- [Acrolein affects reactive oxygen species metabolic process] which results in increased abundance of Reactive Oxygen Species, in Human Umbilical Vein Endothelial Cells, Cell Line, Transformed (PMID 34238121)
- Acrolein promotes the reaction [[Lipopolysaccharides affects reactive oxygen species metabolic process] which results in increased abundance of Reactive Oxygen Species], in Human Umbilical Vein Endothelial Cells, Intracellular Space (PMID 36055550)
- Acrolein results in increased reactive oxygen species metabolic process, in Pulmonary Artery, Endothelial Cells, Mitochondria (PMID 22928487)
- Apigenin analog inhibits the reaction [Acrolein promotes the reaction [[Lipopolysaccharides affects reactive oxygen species metabolic process] which results in increased abundance of Reactive Oxygen Species]], in Human Umbilical Vein Endothelial Cells, Intracellular Space (PMID 36055550)
- Apigenin analog inhibits the reaction [Lipopolysaccharides promotes the reaction [[Acrolein affects reactive oxygen species metabolic process] which results in increased abundance of Reactive Oxygen Species]], in Human Umbilical Vein Endothelial Cells, Intracellular Space (PMID 36055550)
- Apigenin inhibits the reaction [Acrolein promotes the reaction [[Lipopolysaccharides affects reactive oxygen species metabolic process] which results in increased abundance of Reactive Oxygen Species]], in Human Umbilical Vein Endothelial Cells, Intracellular Space (PMID 36055550)
- Apigenin inhibits the reaction [Lipopolysaccharides promotes the reaction [[Acrolein affects reactive oxygen species metabolic process] which results in increased abundance of Reactive Oxygen Species]], in Human Umbilical Vein Endothelial Cells, Intracellular Space (PMID 36055550)
- Lipopolysaccharides promotes the reaction [[Acrolein affects reactive oxygen species metabolic process] which results in increased abundance of Reactive Oxygen Species], in Human Umbilical Vein Endothelial Cells, Intracellular Space (PMID 36055550)
- Rotenone inhibits the reaction [Acrolein results in increased reactive oxygen species metabolic process], in Pulmonary Artery, Endothelial Cells, Mitochondria (PMID 22928487)
- Acrolein affects regulation of cilium beat frequency, in Bronchi, Epithelial Cells, Cells, Cultured (PMID 30204913)
- 3-methyladenine promotes the reaction [Acrolein affects regulation of mitochondrial membrane potential], in Human Umbilical Vein Endothelial Cells (PMID 30205151)
- Acrolein affects regulation of mitochondrial membrane potential, in Pulmonary Artery, Endothelial Cells, Mitochondria (PMID 22928487)
- Acrolein affects regulation of mitochondrial membrane potential, in Human Umbilical Vein Endothelial Cells (PMID 30205151)
- Acrolein affects regulation of mitochondrial membrane potential, in Human Umbilical Vein Endothelial Cells, Hybrid Cells, Cell Line (PMID 29902662)
- cesium chloride inhibits the reaction [Acrolein affects regulation of mitochondrial membrane potential], in Pulmonary Artery, Endothelial Cells, Mitochondria (PMID 22928487)
- Rotenone inhibits the reaction [Acrolein affects regulation of mitochondrial membrane potential], in Pulmonary Artery, Endothelial Cells, Mitochondria (PMID 22928487)
- Sirolimus inhibits the reaction [Acrolein affects regulation of mitochondrial membrane potential], in Human Umbilical Vein Endothelial Cells (PMID 30205151)
- Acrolein affects regulation of NLRP3 inflammasome complex assembly, in Human Umbilical Vein Endothelial Cells, Cell Line, Transformed (PMID 34238121)
- Acrolein affects response to oxidative stress, in Bronchi, Epithelial Cells, Cell Line (PMID 24211530)
- [Acrolein co-treated with methacrylaldehyde co-treated with alpha-pinene co-treated with Ozone] results in increased RNA modification, in Lung, Cell Line (PMID 32699268)
- [[Acrolein co-treated with methacrylaldehyde co-treated with alpha-pinene co-treated with Ozone] results in increased RNA modification] which results in increased abundance of 8-hydroxyguanosine, in Lung, Cell Line (PMID 32699268)
- [Air Pollutants results in increased abundance of [Acrolein co-treated with methacrylaldehyde co-treated with alpha-pinene co-treated with Ozone]] which results in increased RNA modification, in Lung, Cell Line (PMID 32699268)
- [[Air Pollutants results in increased abundance of [Acrolein co-treated with methacrylaldehyde co-treated with alpha-pinene co-treated with Ozone]] which results in increased RNA modification] which results in increased abundance of 8-hydroxyguanosine, in Lung, Cell Line (PMID 32699268)
- Acrolein results in increased rRNA catabolic process, in HCT116 Cells (PMID 29964147)
- Acrolein results in increased rRNA catabolic process, in A549 Cells (PMID 29964147)
- benzyloxycarbonyl-valyl-alanyl-aspartic acid analog inhibits the reaction [Acrolein results in increased rRNA catabolic process], in HCT116 Cells (PMID 29964147)
- TP53 protein affects the reaction [Acrolein results in increased rRNA catabolic process], in HCT116 Cells (PMID 29964147)
- Acrolein affects thromboxane transport, in Human Umbilical Vein Endothelial Cells (PMID 31634544)
- [Acrolein affects thromboxane transport] which results in increased secretion of Thromboxane B2, in Human Umbilical Vein Endothelial Cells (PMID 31634544)
- Acrolein results in decreased translation, in HCT116 Cells (PMID 29964147)
